MNXR146300: reaction in the MetaNetX namespace

Reaction: 11-cis-retinal (MNXM1364166) = Rhodopsin (MNXM734355)
Not balanced or not checked.

The same reaction in each source database:
- KEGG R02904: Rhodopsin <=> 11-cis-Retinal
